Organism: Pseudomonas aeruginosa PAO1
Source: PAMDB

Proteins
aromatic amino acid aminotransferase (phhC, PA0870); Aromatic-amino-acid aminotransferase (tyrB, PA3139)

Metabolites
2-oxoglutarate; L-tyrosine; 4-hydroxyphenylpyruvate; L-glutamate

Pathway: 4-hydroxyphenylpyruvate biosynthesis (PWY-5886)